Osteogenic Transcription Factor Runx2 Regulates Components of the Fibroblast Growth Factor/Proteoglycan Signaling Axis in Osteoblasts
The Osteogenic Transcription Factor Runx2 Regulates Components of the Fibroblast Growth Factor/Proteoglycan Signaling Axis in Osteoblasts. Nadiya M. Teplyuk, et al. J Cell Biochem. ;107(1):144-154. PMC2918404, F8

The model depicts several well-known aspects of the FGF signaling cascade including the synergy between FGF signaling and proteoglycans, as well as downstream effects on FGF signaling on MAPK and CDK related pathways. We propose that Runx2 may participate in two distinct feed-back loops. In actively dividing cells, FGF2 is mitogenic and activates MAPKs and CDKs. This activation may both promote and attenuate Runx2 activity to generate short-term changes in proteoglycan expression that transiently modulate responsiveness to FGF2. In post-proliferative cells, FGF2 functions anabolically and CDK effects on Runx2 are blocked by CDK inhibitors (CKIs). Consequently, the FGF/MAPK/Runx2 pathway may generate a long-term sustained response in which Runx2 modulates a program of proteoglycan expression to promote osteoblast maturation. The ideas presented in the model are consistent with references presented in the main text, but remain to be experimentally tested.

Automatic matches of the figure's words to Homo sapiens gene names (unchecked): FGF2, FGFR1, RUNX2
